Relations of Homo sapiens KIF23-AS1 in Comparative Toxicogenomics Database, through Pathway Commons

KIF23-AS1 is affected by aristolochic acid A [PMID 33212167]; sodium arsenite [PMID 34032870].